Candidate Homo sapiens genes, from OCR of the figure and alias matching: CBS, EGFR, STAT3, MTOR

Caption: Role of H2S in HCC. (A) Over-activation of endogenous H2S promotes the proliferation of liver cancer cells, this effect may be related with inhibition of p53, p21, JNK, caspase-3, PARP, Bax/Bcl-2 ratio, acceleration of cell cycle progression, and upregulation of EGFR, ERK1/2. (B) Treatment of hepatoma cells with NaHS (500 µM) stimulates the levels of CSE, CBS and activates NF-κB signaling, resulting in COX-2, VEGF and MMP-2 upregulations, and decreased caspase-3 activation, accompanied by increased HCC cell viability. In addition, activation of the STAT3/COX-2/VEGF axis is required for NaHS (500 µM) to stimulate HCC cell growth and migration. (C) Administration of NaHS (10−3 M) prevents the migration and proliferation of HCC cells via curbing the PI3K/Akt/mTOR signaling pathway and promoting the induction of autophagy. A H2S donor GYY4137 (400 μM) diminishes tumor growth via inhibition of the STAT3 pathway.
Paper: Implications of hydrogen sulfide in liver pathophysiology: Mechanistic insights and therapeutic potential. Hai-Jian Sun, et al. J Adv Res. 2021 Jan;27:127-135. PMC7728580, F2
Pathway figure: Role of H2S in HCC
